Pathway figure: Computational analysis of the TBD-catalyzed reaction pathway
Paper: Organocatalyzed synthesis of fluorinated poly(aryl thioethers). Nathaniel H. Park, et al. Nat Commun. 2017;8:166. PMC5537313, F2
Text mining of the figure suggests these Homo sapiens genes: EIF3E

Caption: Computational analysis of the TBD-catalyzed reaction pathway. Free energy profile, structures and energetics for the first two steps in the TBD-catalyzed thioetherification of hexafluorobenzene by MeS−TMS
